aliskiren
Homo sapiens, Comparative Toxicogenomics Database, MeSH C446481

Aliskiren results in decreased activity of protein:
- CYP1A1 (PMID 33814510)
- REN (PMID 18957387)

Interactions in context:
- [aliskiren co-treated with Atenolol] results in decreased activity of REN protein (PMID 18957387)

Effects on cell and tissue processes:
- aliskiren promotes the reaction [Amlodipine affects regulation of blood pressure], in Cardiovascular System (PMID 17917501)
- aliskiren results in decreased regulation of blood pressure, in Cardiovascular System (PMID 18802783, 18957387)
- [Atenolol co-treated with aliskiren] results in decreased regulation of blood pressure, in Cardiovascular System (PMID 18957387)
- [Hydrochlorothiazide co-treated with aliskiren] results in decreased regulation of blood pressure, in Cardiovascular System (PMID 21660247)
